ap2s1 (ZFIN:ZDB-GENE-040426-2174)
GO-CAM causal activity model. Organism: Danio rerio.

Annotated activities:
- ap2s1 acts causally upstream of or within habituation [PMID 25754827]